Inorganic Nitrogen Assimilation

Organism: Arabidopsis thaliana
Source: AraCyc PMN 17

Reaction steps:
1. nitrate [out] => nitrate [in] (TRANS-RXN4LZ-6860)
   no enzyme is linked to this step in the database
2. H+ + nitrate + NADH => nitrite + H2O + NAD+ (EC 1.7.1.1; NITRATE-REDUCTASE-NADH-RXN)
   no enzyme is linked to this step in the database
3. nitrite [out] => nitrite [in] (TRANS-RXN4LZ-42)
   no enzyme is linked to this step in the database
   follows step 4
4. nitrite [out] => nitrite [in] (TRANS-RXN4LZ-6867)
   no enzyme is linked to this step in the database
   follows step 2
5. nitrite + a reduced ferredoxin [iron-sulfur] cluster => ammonia + H2O + an oxidized ferredoxin [iron-sulfur] cluster (EC 1.7.7; RXN-1161)
   no enzyme is linked to this step in the database
   follows step 2, 3
6. L-glutamine + 2-oxoglutarate + NADH + H+ => 2 L-glutamate + NAD+ (EC 1.4.1.14; GLUTAMATE-SYNTHASE-NADH-RXN)
   enzyme: glutamate synthase (NADH), encoded by AT5G53460
   follows step 7
7. ammonium + L-glutamate + ATP => H+ + L-glutamine + ADP + phosphate (EC 6.3.1.2; GLUTAMINESYN-RXN)
   enzyme: glutamine synthetase, encoded by GLN1;2 (AT1G66200.3)
   enzyme: glutamate-ammonia ligase, encoded by GLN1;5 (AT1G48470); located in cytosol
   follows step 8
8. 2-oxoglutarate + L-glutamine + 2 reduced ferredoxin [iron-sulfur] cluster + 2 H+ => 2 L-glutamate + 2 oxidized ferredoxin [iron-sulfur] cluster (EC 1.4.7.1; GLUTAMATE-SYNTHASE-FERREDOXIN-RXN)
   enzyme: glutamate synthase (ferredoxin-dependent), encoded by AT5G04140; evidence: PMID 9596633. Note: There are two genes in Arabidopsis encoding ferredoxin-dependent glutamate synthase. GLU1 is primarily expressed in the leaves and its expression is induced by light and sucrose, whereas GLU2 is preferentially expressed in roots. Both GLU1 and GLU2 have a chloroplast targetting signal. GLU1 plays a major role in assimilating the large amount of ammonia released from photorespiration and is also involved in primary nitrogen assimilation in leaves. GLU2 may be involved in primary nitrogen assimilation in roots. The GLU1 mutant which has drastically reduced leaf Fd-GOGAT activities is not viable under photorespiration conditions. The GLU1 mutant does not respond to exogenously supplied inorganic nitrogen under normal conditions[PMID 9596633].
   enzyme: Ferredoxin-dependent glutamate synthase 2, chloroplastic, encoded by AT2G41220; evidence: PMID 9596633. Note: There are two genes in Arabidopsis encoding ferredoxin-dependent glutamate synthase. GLU1 is primarily expressed in the leaves and its expression is induced by light and sucrose, whereas GLU2 is preferentially expressed in roots. Both GLU1 and GLU2 have a chloroplast targetting signal. GLU1 plays a major role in assimilating the large amount of ammonia released from photorespiration and is also involved in primary nitrogen assimilation in leaves. GLU2 may be involved in primary nitrogen assimilation in roots.
9. ammonia + ammonia => ammonia + ammonia (TRANS-RXN4LZ-7042; transport across a membrane, sides not stored in this copy)
   no enzyme is linked to this step in the database
   follows step 10
10. ammonia + ammonia => ammonia + ammonia (TRANS-RXN4LZ-7; transport across a membrane, sides not stored in this copy)
   no enzyme is linked to this step in the database

Genes (5): GLT1, GSR2, GLN1;5, GLU1, GLU2

Identifier: PWY4LZ-283
Pathway class: Nitrogen Compound Metabolism
